Pathway figure: Epigenetic Regulation of Cannabinoid-Mediated Attenuation of Inflammation and Its Impact on the Use of Cannabinoids to Treat Autoimmune Diseases
Paper: Epigenetic Regulation of Cannabinoid-Mediated Attenuation of Inflammation and Its Impact on the Use of Cannabinoids to Treat Autoimmune Diseases. Bryan Latrell Holloman, et al. Int J Mol Sci. 2021 Jul;22(14):7302. PMC8307988, F1
Text mining of the figure suggests these Mus musculus genes: Cbr1, Cbr2, Gpr55

Caption: An overview of cannabinoid-induced epigenetic alterations through DNA methylation, histone modifications, and miRNA dysregulation. Several classes of cannabinoids, which include synthetic cannabinoids, endocannabinoids, and phytocannabinoids, regulate inflammation by binding to several receptors (CB1 and CB2, GPR55, and TRPV) found on immune cells. Activation of the CB1 and 2 leads to MAPK signaling transduction and increases the production of ROS and ceramide. The MAPK pathway induces epigenomic changes. On the other hand, GPR55 activation leads to AKT signaling transduction, which stimulates epigenetic alterations.
